# botulinum neurotoxin
KEGG ortholog K06011
Symbol: boNT
EC: 3.4.24.69

Pathways:
- Two-component system (map02020)

Functional classification:
- KEGG Orthology (KO) > Brite Hierarchies > Protein families: metabolism > Peptidases and inhibitors
- KEGG Orthology (KO) > Brite Hierarchies > Protein families: signaling and cellular processes > Bacterial toxins
- Enzymes > 3. Hydrolases > 3.4  Acting on peptide bonds (peptidases) > 3.4.24  Metalloendopeptidases > 3.4.24.69  bontoxilysin
- Peptidases and inhibitors > Metallo peptidases > Family M27
- Bacterial toxins > Type III toxins: Intracellular toxins > Metalloprotease > Botulinum neurotoxin (BoNT)

References:
- Caleo M et al. A reappraisal of the central effects of botulinum neurotoxin type A: by what mechanism? J Neurochem 109:15-24 (2009) doi:10.1111/j.1471-4159.2009.05887.x
